Pathway figure: Action of bioactive peptides to reduce glucose uptake in colorectal cancer cells
Paper: Black bean peptides inhibit glucose uptake in Caco-2 adenocarcinoma cells by blocking the expression and translocation pathway of glucose transporters. Luis Mojica, et al. Toxicol Rep. 2018;5:552-560. PMC5977767, Fig. 6

Caption: Proposed mechanism of action of bioactive peptides to reduce glucose uptake in colorectal cancer cells. Peptide fractions were able to block glucose transporters and proteins involved in their translocation pathway (PKC and AMPK) interacting with their active site. Peptide fraction and its derived peptides decreased protein and gene expressions of glucose transporters GLUT2 and SGLT1, promoting a decrease in cellular glucose uptake.
